Ortholog: cyclic dehypoxanthinyl futalosine synthase
KEGG ortholog K11784
Symbol: mqnC
EC: 1.21.98.1

Reactions catalysed:
  Dehypoxanthine futalosine + S-Adenosyl-L-methionine <=> Cyclic dehypoxanthine futalosine + 5'-Deoxyadenosine + L-Methionine (R08588)

Pathways:
  Ubiquinone and other terpenoid-quinone biosynthesis (map00130)
  Metabolic pathways (map01100)
  Biosynthesis of secondary metabolites (map01110)
  Biosynthesis of cofactors (map01240)

Modules:
  Menaquinone biosynthesis, futalosine pathway (M00930)
  Menaquinone biosynthesis, modified futalosine pathway (M00931)

Functional classification:
  Enzymes > 1. Oxidoreductases > 1.21  Catalysing the reaction X-H + Y-H = X-Y > 1.21.98  With other, known, physiological acceptors > 1.21.98.1  cyclic dehypoxanthinyl futalosine synthase

Cross-references:
  COG: COG1060

References:
  Hiratsuka T et al. An alternative menaquinone biosynthetic pathway operating in microorganisms. Science 321:1670-3 (2008) PMID:18801996
